Reaction class: O1a-O2a:*-R:C1y-C1y
KEGG reaction class RC00530 (atom-type changes at the reaction centre, the different atoms and the matched atoms)

Substrate-product pairs
* D-Mannose / beta-D-Mannoside
* D-Glucuronate / beta-D-Glucuronoside
* D-Glucuronate / alpha-D-Glucuronoside
* L-Arabinose / beta-L-Arabinoside
* 2-Deoxy-D-glucose / 2-Deoxy-alpha-D-glucoside
* L-Fucose / alpha-L-Fucoside
* D-Galactose 6-phosphate / 6-Phospho-beta-D-galactoside
* 6-O-(beta-D-Xylopyranosyl)-beta-D-glucopyranoside / 6-O-(beta-D-Xylopyranosyl)-beta-D-glucopyranose

Reactions
* H2O + beta-D-Glucuronoside <=> D-Glucuronate + Alcohol (R01478)
* alpha-D-Glucuronoside + H2O <=> Alcohol + D-Glucuronate (R01480)
* beta-L-Arabinoside + H2O <=> Alcohol + L-Arabinose (R01760)
* 2-Deoxy-alpha-D-glucoside + H2O <=> Alcohol + 2-Deoxy-D-glucose (R02588)
* alpha-L-Fucoside + H2O <=> Alcohol + L-Fucose (R03162)
* 6-Phospho-beta-D-galactoside + H2O <=> Alcohol + D-Galactose 6-phosphate (R03255)
* 6-O-(beta-D-Xylopyranosyl)-beta-D-glucopyranoside + H2O <=> 6-O-(beta-D-Xylopyranosyl)-beta-D-glucopyranose + Alcohol (R05788)
* beta-D-Mannoside + H2O <=> ROH + D-Mannose (R08613)

Pathways
* Pentose and glucuronate interconversions (rn00040)
* Ascorbate and aldarate metabolism (rn00053)
* Metabolic pathways (rn01100)
* Biosynthesis of cofactors (rn01240)

Orthologs
* beta-glucuronidase [EC:3.2.1.31] (K01195)
* klotho [EC:3.2.1.31] (K14756)
